# Cdkn2a (cyclin dependent kinase inhibitor 2A)

Organism: Mus musculus
Source: PhosphoSitePlus regulatory sites

Modified sites with a known effect (1):
- S71 phosphorylation: GDDDGQRsRSSSSAQ | function: protein degradation; molecular association, regulation; ubiquitination | protein binding: FBW1B (induced) | PMID 26240281

Protein type: SUMO LIGASE; SUMO conjugating system
UniProt: Q64364
